atp5if1b (ZFIN:ZDB-GENE-050506-113)
GO-CAM causal activity model. Organism: Danio rerio.

Annotated activities:
- atp5if1b acts causally upstream of or within chordate embryonic development [PMID 23135403]